Reaction: ATP + Fructosemethionine <-> ADP + Fructosemethionine 6-phosphate (SABIO-RK)

Bacillus subtilis: Phosphotransferases with an alcohol group as acceptor (EC 2.7.1).
  ATP + Fructosemethionine => Fructosemethionine 6-phosphate + ADP; recombinant; pH 7.1, 30 °C; Km(Fructosemethionine) 0.0001 M, Vmax 0.0001 katal g^-1, concentration(ATP) 0.001 M, concentration(Fructosemethionine) 0.001 M, concentration(unknown compound) 0.0008 mg/ml